Caption: Manipulation of host innate immunity by Brucella. Upon recognition of Brucella by cell membrane or endosomal receptors, host cells employ a variety of mechanisms to kill the pathogen, including bacterial compartmentalization, oxidative and nitrosative stress, antimicrobial peptides, lysosome-mediated degradation, autophagy, inflammasome activation, pyroptosis, apoptosis, and ferroptosis. Brucella can regulate host receptor-activated signaling pathways, interact with endocytosis pathways to evade phagolysosome fusion, and manipulate the mechanisms underlying vesicle trafficking, inflammasome activation, apoptosis, ferroptosis, and autophagy, thus creating favorable conditions for its survival. AMPs, antimicrobial peptides; NLRs, NOD-like receptors; RNLs, retinoic acid-inducible gene I (RIG-I)-like receptors
Paper: Beyond survival to domination: Brucella’s multilayered strategies for evading host immune responses. Zhimeng Wei, et al. Front Microbiol. 2025;16(NA). PMC12213604, F4
Pathway figure: Manipulation of host innate immunity by Brucella
